NDUFA5: pathway-derived functional interactions
Reactome functional interaction network. Organism: Homo sapiens.

NDUFA5 is acted on by [activation] COQ10A, COQ10B, DMAC1, DMAC2, LYRM2, NDUFAF8, PYURF.
NDUFA5 is functionally linked, without direction, to [same complex, shared input] ACAD9, COA1, ECSIT, MT-ND1, MT-ND2, MT-ND3, MT-ND4, MT-ND5, MT-ND6, NDUFA12, NDUFA9, NDUFAF1, NDUFAF2, NDUFAF3, NDUFAF4, NDUFAF5, NDUFAF6, NDUFAF7, NDUFB6, NDUFS1, NDUFS2, NDUFS3, NDUFS4, NDUFS5, NDUFS6, NDUFS7, NDUFS8, NDUFV1, NDUFV2, NDUFV3, TIMMDC1, TMEM126B, TMEM186.
NDUFA5 is functionally linked, without direction, to [same complex] NDUFA1, NDUFA10, NDUFA11, NDUFA13, NDUFA2, NDUFA3, NDUFA6, NDUFA7, NDUFA8, NDUFAB1, NDUFB1, NDUFB10, NDUFB11, NDUFB2, NDUFB3, NDUFB4, NDUFB5, NDUFB7, NDUFB8, NDUFB9, NDUFC1, NDUFC2.